MNXR131684: glutaconate CoA-transferase

Reaction: acetyl-CoA (MNXM1104266) + isocrotonic acid (MNXM1107968) = Isocrotonoyl-CoA (MNXM168022) + acetate (MNXM26)
Not balanced or not checked.
EC numbers: 2.8.3.12 (glutaconate CoA-transferase)

The same reaction in each source database:
- SABIO-RK 13020: Acetyl-CoA + Isocrotonate = Acetate + Isocrotonoyl-CoA
